EC 2.4.1.382: CDP-abequose:alpha-L-Rha2OAc-(1->2)-alpha-D-Man-(1->2)-alpha-D-Man-(1->3)-alpha-D-Gal-PP-Und alpha-1,3-abequosyltransferase

Class: Transferases (EC 2.-.-.-) > Glycosyltransferases (EC 2.4.-.-) > Hexosyltransferases (EC 2.4.1.-)
Reaction catalysed:
- alpha-L-2OAcRha-(1->2)-alpha-D-Man-(1->2)-alpha-D-Man-(1->3)-alpha-D-Gal-di-trans,octa-cis-undecaprenyl diphosphate + CDP-alpha-D-abequose = alpha-D-Abe-(1->3)-alpha-L-Rha2OAc-(1->2)-alpha-D-Man-(1->2)-alpha-D-Man-(1->3)-alpha-D-Gal-di-trans,octa-cis-undecaprenyl diphosphate + CDP + H(+)
Rhea reactions: alpha-L-2OAcRha-(1->2)-alpha-D-Man-(1->2)-alpha-D-Man-(1->3)-alpha-D-Gal-di-trans,octa-cis-undecaprenyl diphosphate + CDP-alpha-D-abequose = alpha-D-Abe-(1->3)-alpha-L-Rha2OAc-(1->2)-alpha-D-Man-(1->2)-alpha-D-Man-(1->3)-alpha-D-Gal-di-trans,octa-cis-undecaprenyl diphosphate + CDP + H(+) (RHEA:66976)
Comments:
- The enzyme, present in Salmonella strains that belong to group C2, participates in the biosynthesis of the repeat unit of O antigens produced by these strains.
